Drug: Seladelpar lysine (USAN)
KEGG drug D11257
Also called: Seladelpar L-lysine hydrate (JAN); Seladelpar lysine dihydrate; Livdelzi (TN)

Properties
* Formula: C21H23F3O5S. C6H14N2O2. 2H2O
* Exact mass: 626.2485
* Mol weight: 626.68

Efficacy
* Anti-inflammatory, Peroxisome proliferator-activated receptor (PPAR) delta agonist

Diseases
* Primary biliary cholangitis

Targets
* NR1C3 (PPARG)

Pathways of the targets
* PPAR signaling pathway (hsa03320)
* Non-alcoholic fatty liver disease (hsa04932)

Classification
* Anatomical Therapeutic Chemical (ATC) classification > A ALIMENTARY TRACT AND METABOLISM > A05 BILE AND LIVER THERAPY > A05A BILE THERAPY > A05AX Other drugs for bile therapy > A05AX07 Seladelpar
* USP drug classification > Gastrointestinal Agents > Gastrointestinal Agents, Other > Seladelpar
* Target-based classification of drugs > Nuclear receptors > Thyroid hormone like receptors > Peroxisome proliferator-activated receptor (PPAR) > NR1C3 (PPARG)
* New drug approvals in the USA [br08319.html] > New molecular entities and new therapeutic biological products
* New drug approvals in the USA, Europe and Japan [br08328.html] > Approval dates by FDA, EMA and PMDA
* Pharmacogenomic biomarkers [br08341.html] > Polymorphisms and mutations affecting drug response

Comment
* Treatment of homozygous familial hypercholesterolemia (HoFH)
* ATC code: A05AX07
* Chemical structure group: DG02957
* Product (DG02957): D11257<US>

Cross-references
* CAS: 928821-40-3
* PubChem: 384585235
